A biosynthetic gene cluster
Organism: Aspergillus welwitschiae (NCBI taxon 1341132)
Biosynthetic class: NRPS, Type I; PKS
Locus: KX267735.1, positions 1-18619
Annotation: completeness unknown, quality questionable.

Genes, in cluster order
- ASPWELWI_7468_1151230 (AOS89728.1): hypothetical protein
- ASPWELWI_7468_1068681 (AOS89729.1): putative short chain dehydrogenase/reductase. predicted role: biosynthetic, additional
- ASPWELWI_7468_1120344 (AOS89730.1): putative medium chain dehydrogenase/reductase. predicted role: biosynthetic, additional; domains ADH_N, ADH_zinc_N
- ASPWELWI_7468_1173614 (AOS89731.1): putative nitric oxide synthase
- ASPWELWI_7468_1086206 (AOS89732.1): hypothetical protein
- ASPWELWI_7468_1173616 (AOS89733.1): hypothetical protein. predicted role: other

References: PMID 27667988

This cluster makes ochratoxin A (MIBiG BGC0002609).

Compounds
- ochratoxin A: SMILES C[C@@H]1CC2=C(C=C(C(=C2C(=O)O1)O)C(=O)N[C@@H](CC3=CC=CC=C3)C(=O)O)Cl; database ids npatlas:NPA016066